# Carbon fixation in photosynthetic organisms
KEGG reference pathway map00710
Class: Metabolism > Energy metabolism

Reductive pentose phosphate cycle (Calvin cycle) (module M00165)
(1) CO2 + D-Ribulose 1,5-bisphosphate => 3-Phospho-D-glycerate. Reaction R00024: D-Ribulose 1,5-bisphosphate + CO2 + H2O <=> 2 3-Phospho-D-glycerate [EC 4.1.1.39]. Catalysed by ribulose-bisphosphate carboxylase large chain (rbcL, cbbL, K01601); ribulose-bisphosphate carboxylase small chain (rbcS, cbbS, K01602). Genes: Arabidopsis rbcL, RBCS1A, RBCS3B, RBCS2B, RBCS1B.
(2) 3-Phospho-D-glycerate => 3-Phospho-D-glyceroyl phosphate. Reaction R01512: ATP + 3-Phospho-D-glycerate <=> ADP + 3-Phospho-D-glyceroyl phosphate [EC 2.7.2.3]. Catalysed by phosphoglycerate kinase (PGK, pgk, K00927). Genes: human PGK1, PGK2; budding yeast PGK1; Arabidopsis AT1G56190, PGK, PGK1; E. coli pgk.
(3) 3-Phospho-D-glyceroyl phosphate => D-Glyceraldehyde 3-phosphate. Reaction R01061: D-Glyceraldehyde 3-phosphate + Orthophosphate + NAD+ <=> 3-Phospho-D-glyceroyl phosphate + NADH + H+ [EC 1.2.1.12, 1.2.1.59]. Catalysed by glyceraldehyde 3-phosphate dehydrogenase (phosphorylating) (GAPDH, gapA, K00134); glyceraldehyde-3-phosphate dehydrogenase (NAD(P)+) (phosphorylating) (gap2, gapB, K00150). Genes: human GAPDH; budding yeast TDH3, TDH1, TDH2; Arabidopsis GAPC2, GAPCP-2, GAPCP-1, GAPC1; E. coli gapA. Alternatively: Reaction R01063: D-Glyceraldehyde 3-phosphate + Orthophosphate + NADP+ <=> 3-Phospho-D-glyceroyl phosphate + NADPH + H+ [EC 1.2.1.13, 1.2.1.59]. Catalysed by glyceraldehyde-3-phosphate dehydrogenase (NAD(P)+) (phosphorylating) (gap2, gapB, K00150); glyceraldehyde-3-phosphate dehydrogenase (NADP+) (phosphorylating) (GAPA, K05298). Genes: Arabidopsis GAPA-2, GAPB, GAPA.
(4) Reaction R01015: D-Glyceraldehyde 3-phosphate <=> Glycerone phosphate [EC 5.3.1.1]. Catalysed by triosephosphate isomerase (TIM) (TPI, tpiA, K01803). Genes: human TPI1; budding yeast TPI1; Arabidopsis TIM, TPI; E. coli tpiA.
(5) D-Glyceraldehyde 3-phosphate + Glycerone phosphate => D-Fructose 1,6-bisphosphate. Reaction R01068: D-Fructose 1,6-bisphosphate <=> Glycerone phosphate + D-Glyceraldehyde 3-phosphate [EC 4.1.2.13]. Catalysed by fructose-bisphosphate aldolase, class I (ALDO, K01623); fructose-bisphosphate aldolase, class II (FBA, fbaA, K01624); fructose-bisphosphate aldolase, class I (fbaB, K11645). Genes: human ALDOA, ALDOB, ALDOC; budding yeast FBA1; Arabidopsis PDE345, FBA1, FBA6, FBA8, FBA7, FBA5, FBA2, FBA4; E. coli fbaA, fbaB.
(6) D-Fructose 1,6-bisphosphate => D-Fructose 6-phosphate. Reaction R00762: D-Fructose 1,6-bisphosphate + H2O <=> D-Fructose 6-phosphate + Orthophosphate [EC 3.1.3.11]. Catalysed by fructose-1,6-bisphosphatase I / sedoheptulose-1,7-bisphosphatase (fbp-SEBP, K01086); fructose-1,6-bisphosphatase II (glpX, K02446); fructose-1,6-bisphosphatase I (FBP, fbp, K03841); fructose-1,6-bisphosphatase III (fbp3, K04041); fructose-1,6-bisphosphatase II / sedoheptulose-1,7-bisphosphatase (glpX-SEBP, K11532). Genes: human FBP1, FBP2; budding yeast FBP1; Arabidopsis FBP, HCEF1, AT5G64380; E. coli yggF, glpX, fbp.
(7) Reaction R01067: D-Fructose 6-phosphate + D-Glyceraldehyde 3-phosphate <=> D-Erythrose 4-phosphate + D-Xylulose 5-phosphate [EC 2.2.1.1]. Catalysed by transketolase (tktA, tktB, K00615). Genes: human TKT, TKTL1, TKTL2; budding yeast TKL2, TKL1; Arabidopsis AT2G45290, AT3G60750; E. coli tktB, tktA.
(8) D-Erythrose 4-phosphate + Glycerone phosphate => Sedoheptulose 1,7-bisphosphate. Reaction R01829: Sedoheptulose 1,7-bisphosphate <=> Glycerone phosphate + D-Erythrose 4-phosphate [EC 4.1.2.13]. Catalysed by fructose-bisphosphate aldolase, class I (ALDO, K01623); fructose-bisphosphate aldolase, class II (FBA, fbaA, K01624); fructose-bisphosphate aldolase, class I (fbaB, K11645). Genes: human ALDOA, ALDOB, ALDOC; budding yeast FBA1; Arabidopsis PDE345, FBA1, FBA6, FBA8, FBA7, FBA5, FBA2, FBA4; E. coli fbaA, fbaB.
(9) From the product of step 7: D-Erythrose 4-phosphate + D-Fructose 6-phosphate => Sedoheptulose 7-phosphate + D-Glyceraldehyde 3-phosphate. Reaction R08575: Sedoheptulose 7-phosphate + D-Glyceraldehyde 3-phosphate <=> D-Erythrose 4-phosphate + D-Fructose 6-phosphate [EC 2.2.1.2]. Catalysed by transaldolase (TALDO1, talB, K00616); transaldolase / glucose-6-phosphate isomerase (tal-pgi, K13810). Genes: human TALDO1; budding yeast NQM1, TAL1; Arabidopsis AT1G12230, TRA2; E. coli talB, talA.
(10) From the product of step 8: Sedoheptulose 1,7-bisphosphate => Sedoheptulose 7-phosphate. Reaction R01845: Sedoheptulose 1,7-bisphosphate + H2O <=> Sedoheptulose 7-phosphate + Orthophosphate [EC 3.1.3.11, 3.1.3.37]. Catalysed by fructose-1,6-bisphosphatase I / sedoheptulose-1,7-bisphosphatase (fbp-SEBP, K01086); sedoheptulose-bisphosphatase (K01100); fructose-1,6-bisphosphatase II / sedoheptulose-1,7-bisphosphatase (glpX-SEBP, K11532). Genes: Arabidopsis SBPASE.
(11) Reaction R01641: Sedoheptulose 7-phosphate + D-Glyceraldehyde 3-phosphate <=> D-Ribose 5-phosphate + D-Xylulose 5-phosphate [EC 2.2.1.1]. Catalysed by transketolase (tktA, tktB, K00615). Genes: human TKT, TKTL1, TKTL2; budding yeast TKL2, TKL1; Arabidopsis AT2G45290, AT3G60750; E. coli tktB, tktA.
(12) Reaction R01056: D-Ribose 5-phosphate <=> D-Ribulose 5-phosphate [EC 5.3.1.6]. Catalysed by ribose 5-phosphate isomerase A (rpiA, K01807); ribose 5-phosphate isomerase B (rpiB, K01808). Genes: human 101060545, RPIA; budding yeast RKI1; Arabidopsis RSW10, RPI2, EMB3119, AT5G44520; E. coli rpiA, rpiB.
(13) From the product of step 11: D-Xylulose 5-phosphate => D-Ribulose 5-phosphate. Reaction R01529: D-Ribulose 5-phosphate <=> D-Xylulose 5-phosphate [EC 5.1.3.1]. Catalysed by ribulose-phosphate 3-epimerase (rpe, RPE, K01783). Genes: human RPE, RPEL1; budding yeast RPE1; Arabidopsis AT1G63290, AT3G01850, RPE; E. coli rpe.
(14) D-Ribulose 5-phosphate => D-Ribulose 1,5-bisphosphate. Reaction R01523: ATP + D-Ribulose 5-phosphate <=> ADP + D-Ribulose 1,5-bisphosphate [EC 2.7.1.19]. Catalysed by phosphoribulokinase (PRK, prk, K00855); phosphoribulokinase (prkA_B, K28462). Genes: Arabidopsis PRK; E. coli prkB.

C4-dicarboxylic acid cycle, NAD - malic enzyme type (module M00171)
(1) Phosphoenolpyruvate => Oxaloacetate. Reaction R00345: Orthophosphate + Oxaloacetate <=> H2O + Phosphoenolpyruvate + CO2 [EC 4.1.1.31]. Catalysed by phosphoenolpyruvate carboxylase (ppc, K01595). Genes: Arabidopsis PPC1, PPC4, PPC2, PPC3; E. coli ppc.
(2) Oxaloacetate <=> L-Aspartate. Reaction R00355: L-Aspartate + 2-Oxoglutarate <=> Oxaloacetate + L-Glutamate [EC 2.6.1.1]. Catalysed by aspartate aminotransferase, cytoplasmic (GOT1, AAT2, K14454); aspartate aminotransferase, mitochondrial (GOT2, K14455). Genes: human GOT1L1, GOT1, GOT2; budding yeast AAT2, AAT1; Arabidopsis ASP4, ASP3, ASP2, ASP1.
(3) L-Aspartate <=> Oxaloacetate. Reaction R00355 (GOT1, GOT2), as in step 2 of module M00171.
(4) Oxaloacetate => (S)-Malate. Reaction R00342: (S)-Malate + NAD+ <=> Oxaloacetate + NADH + H+ [EC 1.1.1.299, 1.1.1.37]. Catalysed by malate dehydrogenase (mdh, K00024); malate dehydrogenase (MDH1, K00025); malate dehydrogenase (MDH2, K00026). Genes: human MDH1, MDH2; budding yeast MDH3, MDH1, MDH2; Arabidopsis c-NAD-MDH1, c-NAD-MDH2, c-NAD-MDH3, mMDH1, PMDH1, mMDH2, MDH, PMDH2; E. coli mdh.
(5) (S)-Malate => Pyruvate. Reaction R00214: (S)-Malate + NAD+ <=> Pyruvate + CO2 + NADH + H+ [EC 1.1.1.38, 1.1.1.39]. Catalysed by malate dehydrogenase (decarboxylating) (K00028). Genes: Arabidopsis NAD-ME1, NAD-ME2.
(6) Pyruvate <=> L-Alanine. Reaction R00258: L-Alanine + 2-Oxoglutarate <=> Pyruvate + L-Glutamate [EC 2.6.1.2]. Catalysed by alanine transaminase (GPT, ALT, K00814); glutamate--glyoxylate aminotransferase (GGAT, K14272). Genes: human GPT, GPT2; budding yeast ALT2, ALT1; Arabidopsis AlaAT1, ALAAT2, GGT1, AOAT2.
(7) L-Alanine <=> Pyruvate. Reaction R00258 (GPT, GGAT), as in step 6 of module M00171.
(8) Pyruvate => Phosphoenolpyruvate. Reaction R00206: ATP + Pyruvate + Orthophosphate <=> AMP + Phosphoenolpyruvate + Diphosphate [EC 2.7.9.1]. Catalysed by pyruvate, orthophosphate dikinase (ppdK, K01006). Genes: Arabidopsis PPDK.

C4-dicarboxylic acid cycle, phosphoenolpyruvate carboxykinase type (module M00170)
(1) Phosphoenolpyruvate => Oxaloacetate. Reaction R00345 (ppc), as in step 1 of module M00171.
(2) Oxaloacetate <=> L-Aspartate. Reaction R00355 (GOT1, GOT2), as in step 2 of module M00171.
(3) L-Aspartate <=> Oxaloacetate. Reaction R00355 (GOT1, GOT2), as in step 2 of module M00171.
(4) Oxaloacetate => Phosphoenolpyruvate. Reaction R00341: ATP + Oxaloacetate <=> ADP + Phosphoenolpyruvate + CO2 [EC 4.1.1.49]. Catalysed by phosphoenolpyruvate carboxykinase (ATP) (pckA, K01610). Genes: budding yeast PCK1; Arabidopsis PCK1, PCK2; E. coli pck.

C4-dicarboxylic acid cycle, NADP - malic enzyme type (module M00172)
(1) Phosphoenolpyruvate => Oxaloacetate. Reaction R00345 (ppc), as in step 1 of module M00171.
(2) Oxaloacetate => (S)-Malate. Reaction R00343: (S)-Malate + NADP+ <=> Oxaloacetate + NADPH + H+ [EC 1.1.1.299, 1.1.1.82]. Catalysed by malate dehydrogenase (NADP+) (K00051). Genes: Arabidopsis AT5G58330.
(3) (S)-Malate <=> Pyruvate + CO2. Reaction R00216: (S)-Malate + NADP+ <=> Pyruvate + CO2 + NADPH + H+ [EC 1.1.1.40]. Catalysed by malate dehydrogenase (oxaloacetate-decarboxylating)(NADP+) (maeB, K00029). Genes: human ME3, ME1; Arabidopsis NADP-ME4, NADP-ME1, NADP-ME2, NADP-ME3; E. coli maeB.
(4) Pyruvate => Phosphoenolpyruvate. Reaction R00206 (ppdK), as in step 8 of module M00171.

Other compounds on the map
H2O (C00001)

Modules
C4-dicarboxylic acid cycle, phosphoenolpyruvate carboxykinase type (M00170)
C4-dicarboxylic acid cycle, NAD - malic enzyme type (M00171)
C4-dicarboxylic acid cycle, NADP - malic enzyme type (M00172)
CAM (Crassulacean acid metabolism), dark (M00168)
Reductive pentose phosphate cycle (Calvin cycle) (M00165)
CAM (Crassulacean acid metabolism), light (M00169)

Related pathways
Glycolysis / Gluconeogenesis (map00010)
Phenylalanine, tyrosine and tryptophan biosynthesis (map00400)
Glyoxylate and dicarboxylate metabolism (map00630)
Other carbon fixation pathways (map00720)
